MNXR175046: xenobiotic-transporting ATPase

Reaction: H(+) (MNXM1) [side 1] + ADP (MNXM40333) [side 1] + aureothin (MNXM735985) [side 2] + phosphate (MNXM9) [side 1] = ATP (MNXM3) [side 1] + aureothin (MNXM735985) [side 1] + H2O (WATER) [side 1]
Mass and charge balanced. Transport between compartments.
Compounds:
- H(+) (MNXM1; mnx:PROTON), H, charge 1, SMILES [H+]
- ADP (MNXM40333; chebi:456216), C10H12N5O10P2, charge -3, SMILES NC1=NC=NC2=C1N=CN2[C@@H]1O[C@H](COP(=O)([O-])OP(=O)([O-])[O-])[C@@H](O)[C@H]1O
- aureothin (MNXM735985; chebi:80024), C22H23NO6, charge 0, SMILES COC1=C(C)C(=O)C(C)=C([C@H]2C/C(=C/C(C)=C/C3=CC=C([N+](=O)[O-])C=C3)CO2)O1
- phosphate (MNXM9; chebi:43474), HO4P, charge -2, SMILES [H]OP(=O)([O-])[O-]
- ATP (MNXM3; chebi:30616), C10H12N5O13P3, charge -4, SMILES NC1=NC=NC2=C1N=CN2[C@@H]1O[C@H](COP(=O)([O-])OP(=O)([O-])OP(=O)([O-])[O-])[C@@H](O)[C@H]1O
- H2O (WATER; mnx:WATER), H2O, charge 0, SMILES [H]O[H]
EC numbers: 3.6.3.44 (Transferred entry: 7.6.2.2)

The same reaction in each source database:
- ModelSEED rxn18743 (xenobiotic-transporting ATPase; 3.6.3.44-RXN.ce.metaexp.CPD-13144_CPD-13144; ATP phosphohydrolase (steroid-exporting); ATP phosphohydrolase (xenobiotic-exporting); MDR protein; P-glycoprotein; PDR protein; multidrug-resistance protein; pleiotropic-drug-resistance protein; steroid-transporting ATPase): H2O [inside] + ATP [inside] + Aureothin [inside] = ADP [inside] + Phosphate [inside] + H+ [inside] + Aureothin [outside]
